allysine
Rattus norvegicus, Comparative Toxicogenomics Database, MeSH C000061

Effects on cell and tissue processes:
- [methylmercuric chloride affects amino acid biosynthetic process] which results in decreased abundance of allysine, in Feces (PMID 31918252)
- [Cisplatin affects regulation of metabolic process] which results in decreased abundance of allysine, in Urine (PMID 31926187)
